MNXR199796: reaction in the MetaNetX namespace

Reaction: malonyl-CoA (MNXM1106093) + 3-hydroxy-pentanoyl-[SpnA polyketide synthase] (MNXM1562633) + a holo [SpnB polyketide synthase] (MNXM1563128) + 3 H(+) (MNXM1) + 2 NADPH (MNXM738702) = CO2 (MNXM13) + 5-hydroxy-heptanoyl-[SpnB polyketide synthase] (MNXM1562653) + a holo [SpnA polyketide synthase] (MNXM1563127) + 2 NADP(+) (MNXM5) + CoA (MNXM727276) + H2O (WATER)
Mass and charge balanced.
Compounds:
- malonyl-CoA (MNXM1106093; chebi:57384), C24H33N7O19P3S, charge -5, SMILES CC(C)(COP(=O)([O-])OP(=O)([O-])OC[C@H]1O[C@@H](N2C=NC3=C2N=CN=C3N)[C@H](O)[C@@H]1OP(=O)([O-])[O-])[C@@H](O)C(=O)NCCC(=O)NCCSC(=O)CC(=O)[O-]
- 3-hydroxy-pentanoyl-[SpnA polyketide synthase] (MNXM1562633; metacycM:3-hydroxy-pentanoyl-SpnA), C19H33N3O10PS*2, charge -1, SMILES [*]N[C@@H](COP(=O)([O-])OCC(C)(C)[C@@H](O)C(=O)NCCC(=O)NCCSC(=O)CC(O)CC)C([*])=O
- a holo [SpnB polyketide synthase] (MNXM1563128; metacycM:SpnB-PKS), C14H25N3O8PS*2, charge -1, SMILES [*]N[C@@H](COP(=O)([O-])OCC(C)(C)[C@@H](O)C(=O)NCCC(=O)NCCS)C([*])=O
- H(+) (MNXM1; mnx:PROTON), H, charge 1, SMILES [H+]
- NADPH (MNXM738702; chebi:57783), C21H26N7O17P3, charge -4, SMILES NC(=O)C1=CN([C@@H]2O[C@H](COP(=O)([O-])OP(=O)([O-])OC[C@H]3O[C@@H](N4C=NC5=C4N=CN=C5N)[C@H](OP(=O)([O-])[O-])[C@@H]3O)[C@@H](O)[C@H]2O)C=CC1
- CO2 (MNXM13; chebi:16526), CO2, charge 0, SMILES O=C=O
- 5-hydroxy-heptanoyl-[SpnB polyketide synthase] (MNXM1562653; metacycM:5-Hydroxy-heptanoyl-SpnB), C21H37N3O10PS*2, charge -1, SMILES [*]N[C@@H](COP(=O)([O-])OCC(C)(C)[C@@H](O)C(=O)NCCC(=O)NCCSC(=O)CCCC(O)CC)C([*])=O
- a holo [SpnA polyketide synthase] (MNXM1563127; metacycM:SpnA-PKS), C14H25N3O8PS*2, charge -1, SMILES [*]N[C@@H](COP(=O)([O-])OCC(C)(C)[C@@H](O)C(=O)NCCC(=O)NCCS)C([*])=O
- NADP(+) (MNXM5; chebi:58349), C21H25N7O17P3, charge -3, SMILES NC(=O)C1=CC=C[N+]([C@@H]2O[C@H](COP(=O)([O-])OP(=O)([O-])OC[C@H]3O[C@@H](N4C=NC5=C4N=CN=C5N)[C@H](OP(=O)([O-])[O-])[C@@H]3O)[C@@H](O)[C@H]2O)=C1
- CoA (MNXM727276; chebi:57287), C21H32N7O16P3S, charge -4, SMILES CC(C)(COP(=O)([O-])OP(=O)([O-])OC[C@H]1O[C@@H](N2C=NC3=C2N=CN=C3N)[C@H](O)[C@@H]1OP(=O)([O-])[O-])[C@@H](O)C(=O)NCCC(=O)NCCS
- H2O (WATER; mnx:WATER), H2O, charge 0, SMILES [H]O[H]

The same reaction in each source database:
- MetaCyc RXN-23105: 3-hydroxy-pentanoyl-[SpnA polyketide synthase] + a holo [SpnB polyketide synthase] + malonyl-CoA + 2 NADPH + 3 H+ => a holo [SpnA polyketide synthase] + 5-hydroxy-heptanoyl-[SpnB polyketide synthase] + coenzyme A + CO2 + H2O + 2 NADP+
